Candidate Homo sapiens genes, from OCR of the figure and alias matching: ADIPOR1, ADIPOR2, MEF2C, SOD2
Candidate Mus musculus genes, from OCR of the figure and alias matching: Adipor1, Adipor2, Mef2c, Sod2, am

Caption: Adiponectin signaling and the regulation of mitochondrial function in skeletal muscleAdiponectin binding to its AdipoRs activates AMP-activated protein kinase (AMPK) and stimulates the phosphorylation of ACC2 and fatty-acid oxidation (Yamauchi et al., , ). Adiponectin also activates peroxisome proliferative activated receptor-α (PPARα) stimulating transcription of genes in the fatty-acid oxidation pathway and decreasing triglyceride content in muscle (Yamauchi et al., , ) and improving insulin sensitivity. Independent of changes in transcription and mitochondrial mass, the improvements in lipid oxidation occur in less than 6 hr (). Adiponectin activation of AMPK by upstream kinase AMPK kinase (AMPKK) activates transcription of myocyte enhancer factor 2C (MEF2C) and phosphorylation of peroxisome proliferative activated receptor γ coactivator 1-α (PGC1α), which in turn increases mitochondrial content, oxidative capacity, and oxidative-fiber type composition. Central to the development of mitochondrial dysfunction is reactive oxygen species (ROS) production, which reacts with DNA, protein, and lipids leading to oxidative damage. ROS production is inversely related to mitochondrial content. Activation of the adiponectin pathway reduces the generation of ROS by two processes: (1) Increased mitochondrial content, which in turn decreases the workload for each mitochondrion leading to reduced membrane potential (←Δψ) and lower ROS production; and (2) adiponectin increases PGC1α activity which increases the transcription/activity of the antioxidant enzyme SOD2 that decreases super oxide radical (O2 •-) ().
Paper: Role of adiponectin in human skeletal muscle bioenergetics. Anthony E. Civitarese, et al. Cell Metab. ;4(1):75-87. PMC2671025, F6
Pathway figure: Role of adiponectin in human skeletal muscle bioenergetics
